TPRN: pathway-derived functional interactions
Reactome functional interaction network. Organism: Homo sapiens.

TPRN is acted on by [activation] OTOG, OTOGL, STRC.
TPRN is functionally linked, without direction, to [same complex] CAPZA1, CAPZA2, CAPZB, CASK, CDH23, CIB2, CLIC5, EPB41L1, EPB41L3, EPS8, EPS8L2, ESPN, ESPNL, EZR, FSCN2, GRXCR1, GRXCR2, GSN, LHFPL5, MPP1, MSN, MYH9, MYO15A, MYO1C, MYO3A, MYO3B, MYO7A, PCDH15, PJVK, PLS1, RDX, RIPOR2, SPTAN1, SPTBN1, TMC1, TMC2, TMIE, TRIOBP, TWF1, TWF2, USH1C, USH1G, WHRN, XIRP2.